Menaquinone biosynthesis in Escherichia coli O157:H7 (strain EC4115 / EHEC)

Class: Quinol/quinone metabolism

Member: o-succinylbenzoate synthase, gene menC (ECH74115_3403), UniProt B5YXQ5, EC 4.2.1.113
  (1R,6R)-6-hydroxy-2-succinyl-cyclohexa-2,4-diene-1-carboxylate = 2-succinylbenzoate + H2O [RHEA:10196]
  Cofactors: a divalent metal cation
  Evidence for the pathway: by sequence model
Member: 2-succinyl-5-enolpyruvyl-6-hydroxy-3-cyclohexene-1-carboxylate synthase, gene menD (ECH74115_3406), UniProt B5YXQ8, EC 2.2.1.9
  isochorismate + 2-oxoglutarate + H(+) = 5-enolpyruvoyl-6-hydroxy-2-succinyl-cyclohex-3-ene-1-carboxylate + CO2 [RHEA:25593]
  Cofactors: Mg(2+), Mn(2+), thiamine diphosphate
  Function: Catalyzes the thiamine diphosphate-dependent decarboxylation of 2-oxoglutarate and the subsequent addition of the resulting succinic semialdehyde-thiamine pyrophosphate anion to isochorismate to yield 2-succinyl-5-enolpyruvyl-6-hydroxy-3-cyclohexene-1-carboxylate (SEPHCHC).
  Evidence for the pathway: by sequence model
Member: 2-succinyl-6-hydroxy-2,4-cyclohexadiene-1-carboxylate synthase, gene menH (ECH74115_3405), UniProt B5YXQ7, EC 4.2.99.20
  5-enolpyruvoyl-6-hydroxy-2-succinyl-cyclohex-3-ene-1-carboxylate = (1R,6R)-6-hydroxy-2-succinyl-cyclohexa-2,4-diene-1-carboxylate + pyruvate [RHEA:25597]
  Evidence for the pathway: by sequence model

Sub-pathway: menaquinol from 1,4-dihydroxy-2-naphthoate
Step 2 of 2: Ubiquinone/menaquinone biosynthesis C-methyltransferase UbiE, gene ubiE (ECH74115_5274), UniProt B5YY82, EC 2.1.1.163, 2.1.1.201
  a 2-demethylmenaquinol + S-adenosyl-L-methionine = a menaquinol + S-adenosyl-L-homocysteine + H(+) [RHEA:42640]
  a 2-methoxy-6-(all-trans-polyprenyl)benzene-1,4-diol + S-adenosyl-L-methionine = a 5-methoxy-2-methyl-3-(all-trans-polyprenyl)benzene-1,4-diol + S-adenosyl-L-homocysteine + H(+) [RHEA:28286]
  Evidence for the pathway: by sequence model
